Selenocysteinyl-tRNA(Sec) biosynthesis in Salmonella heidelberg (strain SL476)

Class: Aminoacyl-tRNA biosynthesis

Sub-pathway: L-seryl-tRNA(Sec) from L-serine and tRNA(Sec)
Step 1 of 1: Serine--tRNA ligase, gene serS (SeHA_C1062), UniProt B4TD24, EC 6.1.1.11
  tRNA(Ser) + L-serine + ATP = L-seryl-tRNA(Ser) + AMP + diphosphate + H(+) [RHEA:12292]
  tRNA(Sec) + L-serine + ATP = L-seryl-tRNA(Sec) + AMP + diphosphate + H(+) [RHEA:42580]
  Location: Cytoplasm
  Evidence for the pathway: by sequence model

Sub-pathway: selenocysteinyl-tRNA(Sec) from L-seryl-tRNA(Sec) (bacterial route)
Step 1 of 1: L-seryl-tRNA(Sec) selenium transferase, gene selA (SeHA_C4006), UniProt B4T974, EC 2.9.1.1
  L-seryl-tRNA(Sec) + selenophosphate + H(+) = L-selenocysteinyl-tRNA(Sec) + phosphate [RHEA:22728]
  Cofactors: pyridoxal 5'-phosphate
  Location: Cytoplasm
  Function: Converts seryl-tRNA(Sec) to selenocysteinyl-tRNA(Sec) required for selenoprotein biosynthesis.
  Evidence for the pathway: by sequence model
